Relations of Homo sapiens TSEN34 in Comparative Toxicogenomics Database, through Pathway Commons

TSEN34 is affected by 17beta-estradiol [PMID 22217510]; aflatoxin B1 [PMID 27153756]; aristolochic acid A [PMID 33212167]; cisplatin [PMID 27594783]; copper(II) sulfate [PMID 19549813]; crocidolite asbestos [PMID 29523930]; disodium selenite [PMID 18175754]; ivermectin [PMID 32959892]; norethisterone acetate [PMID 22217510]; ozone [PMID 35430440]; sodium arsenite [PMID 29361514, 34032870]; sunitinib [PMID 31533062]; valproic acid [PMID 23179753, 27188386, 29154799].